Relations of Homo sapiens CMKLR2-AS in Comparative Toxicogenomics Database, through Pathway Commons

CMKLR2-AS is affected by benzo[e]pyrene [PMID 30157460]; methapyrilene [PMID 30157460].